MNXR117822: glutaryl-CoA dehydrogenase (non-decarboxylating)

Reaction: glutaryl-CoA (MNXM1104451) + Acceptor (MNXM8975) = a reduced two electron carrier (MNXM36) + (2E)-glutaconyl-CoA (MNXM725881)
Not balanced or not checked.
Compounds:
- glutaryl-CoA (MNXM1104451; chebi:57378), C26H37N7O19P3S, charge -5, SMILES CC(C)(COP(=O)([O-])OP(=O)([O-])OC[C@H]1O[C@@H](N2C=NC3=C2N=CN=C3N)[C@H](O)[C@@H]1OP(=O)([O-])[O-])[C@@H](O)C(=O)NCCC(=O)NCCSC(=O)CCCC(=O)[O-]
- Acceptor (MNXM8975; keggC:C00028)
- a reduced two electron carrier (MNXM36; metacycM:Donor-H2), H4*, charge 0, SMILES [H][*]([H])([H])[H]
- (2E)-glutaconyl-CoA (MNXM725881; chebi:57353), C26H35N7O19P3S, charge -5, SMILES CC(C)(COP(=O)([O-])OP(=O)([O-])OC[C@H]1O[C@@H](N2C=NC3=C2N=CN=C3N)[C@H](O)[C@@H]1OP(=O)([O-])[O-])[C@@H](O)C(=O)NCCC(=O)NCCSC(=O)/C=C/CC(=O)[O-]
EC numbers: 1.3.99.32 (glutaryl-CoA dehydrogenase (acceptor))

The same reaction in each source database:
- MetaCyc RXN-12957: glutaryl-CoA + an oxidized electron carrier = (E)-glutaconyl-CoA + a reduced two electron carrier
- ModelSEED rxn23274 (glutaryl-CoA dehydrogenase (non-decarboxylating); RXN-12957.c): Glutaryl-CoA + Acceptor = Glutaconyl-1-CoA + Donor-H2
